MNXR96299: SA biomass 2 lipids only

Reaction: H2O (WATER) = BIOMASS + 0.6 Diglucosyl Diglyceride (SA) (MNXM50698) + 0.01 Phosphatidylananine SA (MNXM6379) + 0.01 Phosphatidylglycine SA (MNXM6380) + 0.01 Phosphatidylleucine SA (MNXM6381) + 0.15 Phosphatidyllysine SA (MNXM6382) + 2.31 Phosphatidylglycerol (Ecoli) (MNXM90562) + 0.42 1,2-Diacylglycerol (E.coli) (MNXM90584) + 2.51 Cardiolipin (Ecoli) (MNXM91138) + 0.89 Phosphatidylethanolamine (ecoli) (MNXM91271) + 0.01 SA Free Fatty Acids (MNXM92650)
Not balanced or not checked.

The same reaction in each source database:
- BiGG BIOMASS_SA_lipids_only (SA biomass 2 lipids only): H2O H2O = BIOMASS + 0.42 1,2-Diacylglycerol  (E.coli) + 0.6 Diglucosyl Diglyceride (SA) + 0.01 SA Free Fatty Acids + 2.51 Cardiolipin (Ecoli) + 0.01 Phosphatidylananine SA + 0.89 Phosphatidylethanolamine (ecoli) + 2.31 Phosphatidylglycerol (Ecoli) + 0.01 Phosphatidylglycine SA + 0.01 Phosphatidylleucine SA + 0.15 Phosphatidyllysine SA
